Curated chemical-gene interactions, Comparative Toxicogenomics Database
Organism: Rattus norvegicus

The compound results in decreased activity of protein:
- Alox5 (PMID 19066064)

Interactions in context:
- the compound inhibits the reaction [Diethylnitrosamine results in increased expression of ARRB2 protein] (PMID 22393308)
- the compound inhibits the reaction [Diethylnitrosamine results in decreased expression of BAX mRNA] (PMID 22393308)
- the compound inhibits the reaction [Diethylnitrosamine results in decreased expression of BAX protein] (PMID 22393308)
- the compound inhibits the reaction [Diethylnitrosamine results in increased expression of BCL2 mRNA] (PMID 22393308)
- the compound inhibits the reaction [Diethylnitrosamine results in increased expression of BCL2 protein] (PMID 22393308)
- the compound inhibits the reaction [Diethylnitrosamine results in increased expression of BCL2L1 mRNA] (PMID 22393308)
- the compound inhibits the reaction [Diethylnitrosamine results in increased expression of BCL2L1 protein] (PMID 22393308)
- the compound inhibits the reaction [Nitroglycerin results in increased expression of CALCA protein] (PMID 19121572)
- the compound inhibits the reaction [Diethylnitrosamine results in decreased expression of CASP3 mRNA] (PMID 22393308)
- the compound inhibits the reaction [Diethylnitrosamine results in decreased expression of CASP3 protein modified form] (PMID 22393308)
- the compound inhibits the reaction [lead acetate results in increased expression of CASP3 protein] (PMID 30251767)
- the compound inhibits the reaction [Diethylnitrosamine affects the activity of CAT protein] (PMID 22393308)
- the compound inhibits the reaction [lead acetate affects the activity of CAT protein] (PMID 30251767)
- the compound inhibits the reaction [Nitroglycerin results in increased expression of FOS protein] (PMID 19121572)
- the compound inhibits the reaction [Diethylnitrosamine affects the activity of GSR protein] (PMID 22393308)
- the compound inhibits the reaction [lead acetate results in increased expression of TNF protein] (PMID 30251767)

Effects on cell and tissue processes:
- the compound inhibits the reaction [lead acetate results in increased bilirubin transport], in Plasma (PMID 30251767)
- the compound inhibits the reaction [[lead acetate results in increased bilirubin transport] which results in increased abundance of Bilirubin], in Plasma (PMID 30251767)
- the compound inhibits the reaction [lead acetate results in decreased cholesterol homeostasis], in Plasma (PMID 30251767)
- the compound inhibits the reaction [[lead acetate results in decreased cholesterol homeostasis] which results in decreased abundance of Cholesterol, HDL], in Plasma (PMID 30251767)
- the compound inhibits the reaction [[lead acetate results in decreased cholesterol homeostasis] which results in increased abundance of Cholesterol, LDL], in Plasma (PMID 30251767)
- the compound inhibits the reaction [[lead acetate results in decreased cholesterol homeostasis] which results in increased abundance of Cholesterol, VLDL], in Plasma (PMID 30251767)
- the compound inhibits the reaction [Diethylnitrosamine affects glutathione metabolic process], in Liver (PMID 22393308)
- the compound inhibits the reaction [lead acetate affects glutathione metabolic process], in Plasma (PMID 30251767)
- the compound inhibits the reaction [[lead acetate affects glutathione metabolic process] which affects the abundance of Glutathione], in Plasma (PMID 30251767)
- the compound inhibits the reaction [lead acetate results in increased lipid oxidation], in Liver (PMID 30251767)
- the compound inhibits the reaction [[lead acetate results in increased lipid oxidation] which results in increased abundance of Thiobarbituric Acid Reactive Substances], in Liver (PMID 30251767)
- the compound inhibits the reaction [lead acetate results in increased positive regulation of lipase activity], in Plasma (PMID 30251767)
- the compound inhibits the reaction [lead acetate results in increased positive regulation of nitric oxide biosynthetic process], in Liver (PMID 30251767)
- the compound inhibits the reaction [lead acetate results in increased positive regulation of nitric oxide biosynthetic process], in Plasma (PMID 30251767)
- the compound inhibits the reaction [lead acetate results in increased protein oxidation], in Liver (PMID 30251767)
- the compound inhibits the reaction [Diethylnitrosamine affects regulation of catalase activity], in Liver (PMID 22393308)
- the compound inhibits the reaction [lead acetate affects regulation of glutathione peroxidase activity], in Plasma (PMID 30251767)
- the compound inhibits the reaction [Diethylnitrosamine affects regulation of superoxide dismutase activity], in Liver (PMID 22393308)
- the compound inhibits the reaction [lead acetate affects regulation of superoxide dismutase activity], in Plasma (PMID 30251767)
- the compound inhibits the reaction [Diethylnitrosamine affects response to oxidative stress], in Liver (PMID 22393308)
- the compound inhibits the reaction [lead acetate results in decreased triglyceride homeostasis], in Plasma (PMID 30251767)
- the compound inhibits the reaction [[lead acetate results in decreased triglyceride homeostasis] which results in increased abundance of Triglycerides], in Plasma (PMID 30251767)

Compound: Plant Oils (MeSH D010938)
